Identifying disease-associated signaling pathways through a novel effector gene analysis
Identifying disease-associated signaling pathways through a novel effector gene analysis. Zhenshen Bao, et al. PeerJ. 2020;8:e9695. PMC7430270, F10

The nodes with grey color mean that these nodes contain DEGs; the nodes with white color mean that these nodes do not contain DEGs.

Text mining of the figure suggests these Homo sapiens genes: WNT1, WNT5A, WNT6, WNT7A, WNT8A, WNT8B, WNT10B, WNT2B, WNT16, WNT2, WNT3, WNT7B, WNT11, WNT9A, WNT9B, WNT4, WNT10A, WNT5B, WNT3A
